Organism: Homo sapiens

Ligands in cell-cell communication lists:
1. MDK (Midkine): listed by ConnectomeDB2025; PMID 36178190
2. PTN (Pleiotrophin): listed by ConnectomeDB2025; PMID 36178190
3. TAFA2 (Chemokine-like protein TAFA-2): listed by ConnectomeDB2025; PMID 36178190
4. TAFA5 (Chemokine-like protein TAFA-5): listed by ConnectomeDB2025; PMID 36178190

Receptor: RNF167
Protein name: E3 ubiquitin-protein ligase RNF167